Subunit: ASAH1
Organism: Homo sapiens

Complexes listed under this subunit:
1. ASAH1 x4 [PDB; PDB:6mhm, PDB:5u7z]
2. ASAH1-NR5A1 complex: NR5A1, ASAH1 [CORUM; PMID 22927646]
3. ASAH1-NR5A1-SAPD complex: PSAP, NR5A1, ASAH1 [CORUM; PMID 22927646]